SynGO synapse annotation of Nrxn3
Organism: Mus musculus
Type: Gene Ontology causal activity model
Rationale: Nrxn1/3 - Cbln1/2 trans-synaptic signaling complexes differentially control NMDA- and AMPA-receptors in different synapses in diverse neural circuits without regulating synapse or spine formation. The Neurexin alternative splicing site 4 (SS4) is critical to these signaling pathways. Summary of paper figures; Figure 1: Constitutive Cbln2 deletion increases AMPAR-EPSCs and suppresses NMDAR-EPSCs at CA1→subiculum synapses formed on both burst- and regular-spiking subiculum neurons, and additionally blocks NMDAR-dependent LTP in regular-spiking neurons without affecting cAMP-dependent LTP in burst-spiking neurons. Figure 2: Constitutive Cbln2 deletion impairs contextual memory in the two-chamber avoidance test. Figure 3: Constitutive Cbln2 deletion does not alter the overall synapse density in the subiculum. Figure 4: Constitutive Cbln2 deletion occludes regulation of postsynaptic AMPAR- and NMDAR-EPSCs by presynaptic Nrxn1SS4+ and Nrxn3SS4+, respectively. Figure 5: Cbln1 and Cbln2 double KO in the subiculum phenocopies the Cbln2 single KO at CA1→subiculum synapses. Figure 6: Nrxn1SS4+ - Cbln2 signaling controls NMDAR-EPSCs but not AMPAR-EPSCs in the PFC, whereas Nrxn3SS4+-Cbln2 signaling does not regulate either AMPAR- or NMDAR-EPSCs in the PFC. Figure 7: Constitutive Cbln2 deletion does not alter the overall synapse density in the PFC. Figure 8: Nrxn3SS4+ - Cbln1 signaling controls AMPAR-EPSCs in the cerebellum, but in this brain region Nrxn1SS4+ - Cbln1 signaling has no effect.. Experimental description: M&M: "The Cbln1 conditional KO and Cbln2 conditional/constitutive KO mouse lines were described in Seigneur and Südhof, 2017. SS4 +conditional knockin (cKI) mice of Nrxn1 and Nrxn3 were described previously (Aoto et al., 2013; Dai et al., 2019; Dai et al., 2021). All mice above were maintained on a mixed C57BL/6/SV129/CD1 (wild type) background."
Gene products: Nrxn3

Annotated activities:
1. activity of Nrxn3 [PMID 36205393]
   part of: trans-synaptic signaling, modulating synaptic transmission (occurs in glutamatergic synapse (part of cerebellum)) [PMID 36205393]
2. activity of Nrxn3 [PMID 36205393]
   part of: trans-synaptic signaling, modulating synaptic transmission (occurs in glutamatergic synapse (part of hippocampal formation)) [PMID 36205393]